Organism: Escherichia coli K-12

## Transport
GlcNAc-1,6-anhMurNAc-L-Ala-?-D-Glu-DAP-D-Ala: Periplasmic Space => Cytosol; Hydrogen Ion: Periplasmic Space => Cytosol (Active); transporter in Inner Membrane

## Function
Involved in transmembrane transport. Probably acts as a permease in the beta-lactamase induction system and in peptidoglycan recycling.

Enzyme or complex: muropeptide:H+ symporter (Protein AmpG, ampG, UniProt P0AE16)